PAS_chr1-1_0381 regulon (part 2 of 2)
Komagataella phaffii GS115, YEASTRACT+

Systematic name: PAS_chr1-1_0381
Product: bZIP transcription factor (ATF/CREB1 homolog) that regulates the unfolded protein response
Targets: 1214 genes: 0 with DNA binding evidence, 1214 with expression evidence, 0 with both
Sign: positive means that the factor raises the gene's expression

PAS_chr4_0838, PAS_chr4_0847, PAS_FragD_0003

RNA-seq analysis - TF Over-expression vs WT (indirect evidence; Pincus 2014, PMID 25275008). Strain DPY003. Condition: Grown in complete medium [yeast extract, peptone, and 2% (wt/vol) dextrose; YPD] at 30 °C treated with 5 nM estradiol for 2 h. Transcription factor gene overexpressed. Genes positively regulated (86):
PAS_chr1-3_0031, PAS_chr1-3_0061, PAS_chr1-3_0126, PAS_chr1-3_0170, PAS_chr1-3_0261, PAS_chr1-1_0011, PAS_chr1-1_0237, PAS_chr1-1_0261, PAS_chr1-1_0386, PAS_chr1-4_0099, PAS_chr1-4_0112, PAS_chr1-4_0662, PAS_chr1-4_0209, PAS_chr1-4_0697, PAS_chr1-4_0318, PAS_chr1-4_0393, PAS_chr1-4_0414, PAS_chr1-4_0431, PAS_chr1-4_0492, PAS_chr1-4_0508, PAS_chr1-4_0513, PAS_chr1-4_0523, PAS_chr1-4_0548, PAS_chr1-4_0572, PAS_FragB_0058,
PAS_chr2-1_0016, PAS_chr2-1_0062, PAS_chr2-1_0814, PAS_chr2-1_0182, PAS_chr2-1_0251, PAS_chr2-1_0321, PAS_chr2-1_0358, PAS_chr2-1_0375, PAS_chr2-1_0404, PAS_chr2-1_0455, PAS_chr2-1_0469, PAS_chr2-1_0513, PAS_chr2-1_0856, PAS_chr2-1_0672, PAS_chr2-1_0774, PAS_chr2-2_0351, PAS_chr2-2_0212, PAS_chr2-2_0192, PAS_chr2-2_0186, PAS_chr2-2_0144, PAS_chr2-2_0138, PAS_chr2-2_0460, PAS_chr2-2_0076, PAS_chr2-2_0022, PAS_chr3_0039,
PAS_chr3_0120, PAS_chr3_1173, PAS_chr3_0273, PAS_chr3_0333, PAS_chr3_0384, PAS_chr3_0508, PAS_chr3_0604, PAS_chr3_0664, PAS_chr3_0742, PAS_chr3_0797, PAS_chr3_0834, PAS_chr3_0905, PAS_chr3_0941, PAS_chr3_0958, PAS_chr3_0968, PAS_chr3_0989, PAS_chr3_0996, PAS_chr3_1061, PAS_chr3_1089, PAS_c131_0001, PAS_chr4_0085, PAS_chr4_0095, PAS_chr4_0126, PAS_chr4_0159, PAS_chr4_0166,
PAS_chr4_0286, PAS_chr4_0389, PAS_chr4_0435, PAS_chr4_0496, PAS_chr4_0579, PAS_chr4_0604, PAS_chr4_0634, PAS_chr4_0688, PAS_chr4_0693, PAS_chr4_0751, PAS_chr4_0770

RNA-seq analysis - TF Over-expression vs WT (indirect evidence; Pincus 2014, PMID 25275008). Strain DPY003. Condition: Grown in complete medium [yeast extract, peptone, and 2% (wt/vol) dextrose; YPD] at 30 °C treated with 5 mM DTT for 4 h . Transcription factor gene overexpressed. Genes negatively regulated (516):
PAS_chr1-3_0034, PAS_chr1-3_0038, PAS_chr1-3_0056, PAS_chr1-3_0068, PAS_chr1-3_0072, PAS_chr1-3_0073, PAS_chr1-3_0076, PAS_chr1-3_0079, PAS_chr1-3_0083, PAS_chr1-3_0085, PAS_chr1-3_0099, PAS_chr1-3_0101, PAS_chr1-3_0108, PAS_chr1-3_0110, PAS_chr1-3_0112, PAS_chr1-3_0115, PAS_chr1-3_0121, PAS_chr1-3_0123, PAS_chr1-3_0124, PAS_chr1-3_0135, PAS_chr1-3_0137, PAS_chr1-3_0300, PAS_chr1-3_0153, PAS_chr1-3_0172, PAS_chr1-3_0178,
PAS_chr1-3_0188, PAS_chr1-3_0191, PAS_chr1-3_0193, PAS_chr1-3_0220, PAS_chr1-3_0228, PAS_chr1-3_0241, PAS_chr1-3_0307, PAS_chr1-1_0002, PAS_chr1-1_0004, PAS_chr1-1_0006, PAS_chr1-1_0014, PAS_chr1-1_0021, PAS_chr1-1_0030, PAS_chr1-1_0031, PAS_chr1-1_0033, PAS_chr1-1_0034, PAS_chr1-1_0039, PAS_chr1-1_0046, PAS_chr1-1_0058, PAS_chr1-1_0061, PAS_chr1-1_0065, PAS_chr1-1_0076, PAS_chr1-1_0081, PAS_chr1-1_0088, PAS_chr1-1_0119,
PAS_chr1-1_0130, PAS_chr1-1_0145, PAS_chr1-1_0179, PAS_chr1-1_0183, PAS_chr1-1_0186, PAS_chr1-1_0189, PAS_chr1-1_0199, PAS_chr1-1_0483, PAS_chr1-1_0203, PAS_chr1-1_0212, PAS_chr1-1_0216, PAS_chr1-1_0217, PAS_chr1-1_0219, PAS_chr1-1_0236, PAS_chr1-1_0259, PAS_chr1-1_0262, PAS_chr1-1_0270, PAS_chr1-1_0282, PAS_chr1-1_0283, PAS_chr1-1_0293, PAS_chr1-1_0302, PAS_chr1-1_0322, PAS_chr1-1_0331, PAS_chr1-1_0337, PAS_chr1-1_0340,
PAS_chr1-1_0345, PAS_chr1-1_0364, PAS_chr1-1_0374, PAS_chr1-1_0379, PAS_chr1-1_0382, PAS_chr1-1_0390, PAS_chr1-1_0409, PAS_chr1-1_0414, PAS_chr1-1_0416, PAS_chr1-1_0420, PAS_chr1-1_0426, PAS_chr1-1_0430, PAS_chr1-1_0439, PAS_chr1-1_0443, PAS_chr1-1_0446, PAS_chr1-4_0019, PAS_chr1-4_0040, PAS_chr1-4_0047, PAS_chr1-4_0063, PAS_chr1-4_0069, PAS_chr1-4_0093, PAS_chr1-4_0096, PAS_chr1-4_0098, PAS_chr1-4_0106, PAS_chr1-4_0108,
PAS_chr1-4_0140, PAS_chr1-4_0148, PAS_chr1-4_0150, PAS_chr1-4_0176, PAS_chr1-4_0188, PAS_chr1-4_0199, PAS_chr1-4_0693, PAS_chr1-4_0206, PAS_chr1-4_0211, PAS_chr1-4_0218, PAS_chr1-4_0220, PAS_chr1-4_0234, PAS_chr1-4_0235, PAS_chr1-4_0237, PAS_chr1-4_0239, PAS_chr1-4_0664, PAS_chr1-4_0268, PAS_chr1-4_0275, PAS_chr1-4_0276, PAS_chr1-4_0285, PAS_chr1-4_0297, PAS_chr1-4_0299, PAS_chr1-4_0311, PAS_chr1-4_0319, PAS_chr1-4_0324,
PAS_chr1-4_0328, PAS_chr1-4_0342, PAS_chr1-4_0344, PAS_chr1-4_0352, PAS_chr1-4_0353, PAS_chr1-4_0355, PAS_chr1-4_0356, PAS_chr1-4_0360, PAS_chr1-4_0374, PAS_chr1-4_0394, PAS_chr1-4_0678, PAS_chr1-4_0403, PAS_chr1-4_0407, PAS_chr1-4_0412, PAS_chr1-4_0415, PAS_chr1-4_0422, PAS_chr1-4_0680, PAS_chr1-4_0429, PAS_chr1-4_0445, PAS_chr1-4_0450, PAS_chr1-4_0457, PAS_chr1-4_0458, PAS_chr1-4_0463, PAS_chr1-4_0471, PAS_chr1-4_0475,
PAS_chr1-4_0480, PAS_chr1-4_0482, PAS_chr1-4_0490, PAS_chr1-4_0491, PAS_chr1-4_0493, PAS_chr1-4_0506, PAS_chr1-4_0539, PAS_chr1-4_0551, PAS_chr1-4_0585, PAS_chr1-4_0589, PAS_chr1-4_0615, PAS_chr1-4_0633, PAS_chr1-4_0642, PAS_c121_0005, PAS_c121_0015, PAS_FragB_0036, PAS_FragB_0052, PAS_FragB_0053, PAS_FragB_0064, PAS_FragB_0067, PAS_chr2-1_0022, PAS_chr2-1_0030, PAS_chr2-1_0052, PAS_chr2-1_0086, PAS_chr2-1_0087,
PAS_chr2-1_0090, PAS_chr2-1_0096, PAS_chr2-1_0102, PAS_chr2-1_0103, PAS_chr2-1_0105, PAS_chr2-1_0137, PAS_chr2-1_0139, PAS_chr2-1_0149, PAS_chr2-1_0160, PAS_chr2-1_0186, PAS_chr2-1_0222, PAS_chr2-1_0223, PAS_chr2-1_0234, PAS_chr2-1_0235, PAS_chr2-1_0238, PAS_chr2-1_0245, PAS_chr2-1_0267, PAS_chr2-1_0280, PAS_chr2-1_0283, PAS_chr2-1_0346, PAS_chr2-1_0355, PAS_chr2-1_0357, PAS_chr2-1_0361, PAS_chr2-1_0376, PAS_chr2-1_0378,
PAS_chr2-1_0380, PAS_chr2-1_0384, PAS_chr2-1_0393, PAS_chr2-1_0402, PAS_chr2-1_0408, PAS_chr2-1_0833, PAS_chr2-1_0428, PAS_chr2-1_0429, PAS_chr2-1_0450, PAS_chr2-1_0850, PAS_chr2-1_0481, PAS_chr2-1_0482, PAS_chr2-1_0483, PAS_chr2-1_0486, PAS_chr2-1_0852, PAS_chr2-1_0520, PAS_chr2-1_0522, PAS_chr2-1_0861, PAS_chr2-1_0584, PAS_chr2-1_0606, PAS_chr2-1_0868, PAS_chr2-1_0615, PAS_chr2-1_0634, PAS_chr2-1_0641, PAS_chr2-1_0648,
PAS_chr2-1_0655, PAS_chr2-1_0658, PAS_chr2-1_0660, PAS_chr2-1_0683, PAS_chr2-1_0694, PAS_chr2-1_0728, PAS_chr2-1_0741, PAS_chr2-1_0746, PAS_chr2-1_0755, PAS_chr2-1_0885, PAS_chr2-1_0770, PAS_chr2-1_0773, PAS_chr2-1_0777, PAS_chr2-1_0779, PAS_chr2-1_0781, PAS_chr2-1_0783, PAS_chr2-1_0787, PAS_chr2-1_0891, PAS_chr2-2_0434, PAS_chr2-2_0420, PAS_chr2-2_0413, PAS_chr2-2_0412, PAS_chr2-2_0409, PAS_chr2-2_0408, PAS_chr2-2_0387,
PAS_chr2-2_0379, PAS_chr2-2_0373, PAS_chr2-2_0360, PAS_chr2-2_0350, PAS_chr2-2_0349, PAS_chr2-2_0339, PAS_chr2-2_0329, PAS_chr2-2_0326, PAS_chr2-2_0309, PAS_chr2-2_0301, PAS_chr2-2_0291, PAS_chr2-2_0266, PAS_chr2-2_0259, PAS_chr2-2_0257, PAS_chr2-2_0242, PAS_chr2-2_0230, PAS_chr2-2_0229, PAS_chr2-2_0202, PAS_chr2-2_0472, PAS_chr2-2_0201, PAS_chr2-2_0200, PAS_chr2-2_0196, PAS_chr2-2_0170, PAS_chr2-2_0165, PAS_chr2-2_0162,
PAS_chr2-2_0465, PAS_chr2-2_0149, PAS_chr2-2_0142, PAS_chr2-2_0130, PAS_chr2-2_0461, PAS_chr2-2_0109, PAS_chr2-2_0099, PAS_chr2-2_0086, PAS_chr2-2_0083, PAS_chr2-2_0456, PAS_chr2-2_0064, PAS_chr2-2_0061, PAS_chr2-2_0055, PAS_chr2-2_0054, PAS_chr2-2_0045, PAS_chr2-2_0044, PAS_chr2-2_0023, PAS_chr3_0038, PAS_chr3_0054, PAS_chr3_0065, PAS_chr3_0073, PAS_chr3_0091, PAS_chr3_0094, PAS_chr3_0110, PAS_chr3_0112,
PAS_chr3_0131, PAS_chr3_0157, PAS_chr3_0160, PAS_chr3_0165, PAS_chr3_0181, PAS_chr3_0194, PAS_chr3_0204, PAS_chr3_0207, PAS_chr3_0212, PAS_chr3_0221, PAS_chr3_0233, PAS_chr3_0240, PAS_chr3_0243, PAS_chr3_0255, PAS_chr3_0285, PAS_chr3_0292, PAS_chr3_1176, PAS_chr3_0331, PAS_chr3_0335, PAS_chr3_1177, PAS_chr3_0340, PAS_chr3_0344, PAS_chr3_0381, PAS_chr3_1185, PAS_chr3_0398,
PAS_chr3_0399, PAS_chr3_0403, PAS_chr3_0413, PAS_chr3_0417, PAS_chr3_1189, PAS_chr3_0426, PAS_chr3_0428, PAS_chr3_0443, PAS_chr3_0462, PAS_chr3_0471, PAS_chr3_0480, PAS_chr3_0507, PAS_chr3_0511, PAS_chr3_0516, PAS_chr3_1197, PAS_chr3_0544, PAS_chr3_0562, PAS_chr3_0573, PAS_chr3_0574, PAS_chr3_1200, PAS_chr3_0588, PAS_chr3_0595, PAS_chr3_0596, PAS_chr3_0608, PAS_chr3_0615,
PAS_chr3_0616, PAS_chr3_0622, PAS_chr3_0623, PAS_chr3_0649, PAS_chr3_0651, PAS_chr3_0653, PAS_chr3_0659, PAS_chr3_0672, PAS_chr3_0683, PAS_chr3_0684, PAS_chr3_0707, PAS_chr3_0721, PAS_chr3_0722, PAS_chr3_0728, PAS_chr3_0731, PAS_chr3_0738, PAS_chr3_0759, PAS_chr3_0762, PAS_chr3_0763, PAS_chr3_0782, PAS_chr3_0814, PAS_chr3_0817, PAS_chr3_0818, PAS_chr3_0819, PAS_chr3_0887,
PAS_chr3_0899, PAS_chr3_0903, PAS_chr3_0910, PAS_chr3_0925, PAS_chr3_0932, PAS_chr3_0941, PAS_chr3_0949, PAS_chr3_0957, PAS_chr3_0969, PAS_chr3_0991, PAS_chr3_0994, PAS_chr3_0997, PAS_chr3_0998, PAS_chr3_1247, PAS_chr3_1027, PAS_chr3_1032, PAS_chr3_1036, PAS_chr3_1041, PAS_chr3_1051, PAS_chr3_1054, PAS_chr3_1057, PAS_chr3_1058, PAS_chr3_1072, PAS_chr3_1254, PAS_chr3_1093,
PAS_chr3_1100, PAS_chr3_1101, PAS_chr3_1133, PAS_chr3_1135, PAS_chr3_1138, PAS_c131_0011, PAS_chr4_0018, PAS_chr4_0021, PAS_chr4_0030, PAS_chr4_0038, PAS_chr4_0041, PAS_chr4_0063, PAS_chr4_0082, PAS_chr4_0094, PAS_chr4_0098, PAS_chr4_0102, PAS_chr4_0123, PAS_chr4_0127, PAS_chr4_0131, PAS_chr4_0139, PAS_chr4_0140, PAS_chr4_0143, PAS_chr4_0147, PAS_chr4_0150, PAS_chr4_0178,
PAS_chr4_0179, PAS_chr4_0180, PAS_chr4_0185, PAS_chr4_0201, PAS_chr4_0925, PAS_chr4_0208, PAS_chr4_0210, PAS_chr4_0211, PAS_chr4_0217, PAS_chr4_0226, PAS_chr4_0930, PAS_chr4_0228, PAS_chr4_0231, PAS_chr4_0246, PAS_chr4_0267, PAS_chr4_0271, PAS_chr4_0274, PAS_chr4_0278, PAS_chr4_0285, PAS_chr4_0290, PAS_chr4_0292, PAS_chr4_0301, PAS_chr4_0946, PAS_chr4_0326, PAS_chr4_0343,
PAS_chr4_0348, PAS_chr4_0374, PAS_chr4_0393, PAS_chr4_0412, PAS_chr4_0413, PAS_chr4_0414, PAS_chr4_0415, PAS_chr4_0419, PAS_chr4_0422, PAS_chr4_0423, PAS_chr4_0434, PAS_chr4_0435, PAS_chr4_0445, PAS_chr4_0449, PAS_chr4_0456, PAS_chr4_0464, PAS_chr4_0966, PAS_chr4_0512, PAS_chr4_0514, PAS_chr4_0524, PAS_chr4_0972, PAS_chr4_0537, PAS_chr4_0603, PAS_chr4_0613, PAS_chr4_0634,
PAS_chr4_0653, PAS_chr4_0661, PAS_chr4_0667, PAS_chr4_0980, PAS_chr4_0669, PAS_chr4_0680, PAS_chr4_0982, PAS_chr4_0697, PAS_chr4_0701, PAS_chr4_0703, PAS_chr4_0716, PAS_chr4_0717, PAS_chr4_0728, PAS_chr4_0733, PAS_chr4_0742, PAS_chr4_0747, PAS_chr4_0778, PAS_chr4_0785, PAS_chr4_0786, PAS_chr4_0788, PAS_chr4_0994, PAS_chr4_0796, PAS_chr4_0803, PAS_chr4_0808, PAS_chr4_0812,
PAS_chr4_0814, PAS_chr4_0826, PAS_chr4_0831, PAS_chr4_0832, PAS_chr4_0999, PAS_chr4_0864, PAS_chr4_0872, PAS_chr4_0885, PAS_chr4_0891, PAS_chr4_0896, PAS_chr4_0901, PAS_chr4_0904, PAS_FragD_0029, PAS_FragD_0014, PAS_FragD_0013, PAS_FragD_0003

RNA-seq analysis - TF Over-expression vs WT (indirect evidence; Pincus 2014, PMID 25275008). Strain DPY003. Condition: Grown in complete medium [yeast extract, peptone, and 2% (wt/vol) dextrose; YPD] at 30 °C treated with 100 nM estradiol for 2 h. Transcription factor gene overexpressed. Genes positively regulated (201):
PAS_chr1-3_0041, PAS_chr1-3_0063, PAS_chr1-3_0066, PAS_chr1-3_0125, PAS_chr1-3_0126, PAS_chr1-3_0134, PAS_chr1-3_0174, PAS_chr1-3_0208, PAS_chr1-3_0233, PAS_chr1-3_0248, PAS_chr1-1_0010, PAS_chr1-1_0011, PAS_chr1-1_0047, PAS_chr1-1_0056, PAS_chr1-1_0171, PAS_chr1-1_0237, PAS_chr1-1_0261, PAS_chr1-1_0487, PAS_chr1-1_0286, PAS_chr1-1_0298, PAS_chr1-1_0301, PAS_chr1-1_0338, PAS_chr1-1_0381, PAS_chr1-4_0020, PAS_chr1-4_0083,
PAS_chr1-4_0099, PAS_chr1-4_0116, PAS_chr1-4_0139, PAS_chr1-4_0141, PAS_chr1-4_0264, PAS_chr1-4_0697, PAS_chr1-4_0698, PAS_chr1-4_0317, PAS_chr1-4_0674, PAS_chr1-4_0393, PAS_chr1-4_0405, PAS_chr1-4_0428, PAS_chr1-4_0513, PAS_chr1-4_0522, PAS_chr1-4_0535, PAS_chr1-4_0627, PAS_c121_0008, PAS_chr2-1_0016, PAS_chr2-1_0060, PAS_chr2-1_0140, PAS_chr2-1_0203, PAS_chr2-1_0207, PAS_chr2-1_0209, PAS_chr2-1_0256, PAS_chr2-1_0270,
PAS_chr2-1_0287, PAS_chr2-1_0311, PAS_chr2-1_0828, PAS_chr2-1_0358, PAS_chr2-1_0433, PAS_chr2-1_0448, PAS_chr2-1_0498, PAS_chr2-1_0504, PAS_chr2-1_0513, PAS_chr2-1_0532, PAS_chr2-1_0549, PAS_chr2-1_0552, PAS_chr2-1_0580, PAS_chr2-1_0589, PAS_chr2-1_0604, PAS_chr2-1_0611, PAS_chr2-1_0626, PAS_chr2-1_0627, PAS_chr2-1_0633, PAS_chr2-1_0657, PAS_chr2-1_0671, PAS_chr2-1_0672, PAS_chr2-1_0692, PAS_chr2-1_0727, PAS_chr2-1_0736,
PAS_chr2-1_0774, PAS_chr2-1_0889, PAS_chr2-1_0785, PAS_chr2-2_0407, PAS_chr2-2_0351, PAS_chr2-2_0346, PAS_chr2-2_0344, PAS_chr2-2_0314, PAS_chr2-2_0303, PAS_chr2-2_0299, PAS_chr2-2_0287, PAS_chr2-2_0273, PAS_chr2-2_0249, PAS_chr2-2_0220, PAS_chr2-2_0210, PAS_chr2-2_0173, PAS_chr2-2_0166, PAS_chr2-2_0144, PAS_chr2-2_0143, PAS_chr2-2_0138, PAS_chr2-2_0113, PAS_chr2-2_0101, PAS_chr2-2_0076, PAS_chr2-2_0053, PAS_chr2-2_0032,
PAS_chr2-2_0027, PAS_chr2-2_0015, PAS_chr3_0058, PAS_chr3_0061, PAS_chr3_0072, PAS_chr3_0118, PAS_chr3_0132, PAS_chr3_1162, PAS_chr3_1163, PAS_chr3_0256, PAS_chr3_0264, PAS_chr3_1173, PAS_chr3_0272, PAS_chr3_0277, PAS_chr3_0308, PAS_chr3_0339, PAS_chr3_0368, PAS_chr3_0369, PAS_chr3_0384, PAS_chr3_0397, PAS_chr3_0407, PAS_chr3_0438, PAS_chr3_0475, PAS_chr3_0476, PAS_chr3_0508,
PAS_chr3_0521, PAS_chr3_0579, PAS_chr3_0587, PAS_chr3_0614, PAS_chr3_0648, PAS_chr3_0698, PAS_chr3_0709, PAS_chr3_0742, PAS_chr3_0749, PAS_chr3_0776, PAS_chr3_0777, PAS_chr3_0779, PAS_chr3_0792, PAS_chr3_0841, PAS_chr3_0842, PAS_chr3_1229, PAS_chr3_0859, PAS_chr3_0861, PAS_chr3_0896, PAS_chr3_0905, PAS_chr3_0924, PAS_chr3_0971, PAS_chr3_1014, PAS_chr3_1018, PAS_chr3_1115,
PAS_chr3_1257, PAS_c131_0001, PAS_c131_0002, PAS_chr4_0019, PAS_chr4_0116, PAS_chr4_0118, PAS_chr4_0136, PAS_chr4_0159, PAS_chr4_0191, PAS_chr4_0240, PAS_chr4_0251, PAS_chr4_0270, PAS_chr4_0319, PAS_chr4_0330, PAS_chr4_0376, PAS_chr4_0381, PAS_chr4_0421, PAS_chr4_0443, PAS_chr4_0460, PAS_chr4_0483, PAS_chr4_0487, PAS_chr4_0521, PAS_chr4_0542, PAS_chr4_0544, PAS_chr4_0555,
PAS_chr4_0560, PAS_chr4_0578, PAS_chr4_0579, PAS_chr4_0606, PAS_chr4_0618, PAS_chr4_0622, PAS_chr4_0627, PAS_chr4_0636, PAS_chr4_0692, PAS_chr4_0712, PAS_chr4_0741, PAS_chr4_0746, PAS_chr4_0751, PAS_chr4_0762, PAS_chr4_0770, PAS_chr4_0775, PAS_chr4_0790, PAS_chr4_0998, PAS_chr4_0844, PAS_chr4_0849, PAS_chr4_0859, PAS_chr4_0875, PAS_chr4_0903, PAS_FragD_0027, PAS_FragD_0016,
PAS_FragD_0015

RNA-seq analysis - TF Over-expression vs WT (indirect evidence; Pincus 2014, PMID 25275008). Strain DPY003. Condition: Grown in complete medium [yeast extract, peptone, and 2% (wt/vol) dextrose; YPD] at 30 °C treated with 20 nM estradiol for 2 h. Transcription factor gene overexpressed. Genes positively regulated (108):
PAS_chr1-3_0041, PAS_chr1-3_0063, PAS_chr1-3_0125, PAS_chr1-3_0134, PAS_chr1-3_0174, PAS_chr1-3_0208, PAS_chr1-1_0010, PAS_chr1-1_0011, PAS_chr1-1_0237, PAS_chr1-1_0286, PAS_chr1-1_0301, PAS_chr1-1_0338, PAS_chr1-1_0381, PAS_chr1-4_0083, PAS_chr1-4_0099, PAS_chr1-4_0139, PAS_chr1-4_0697, PAS_chr1-4_0698, PAS_chr1-4_0317, PAS_chr1-4_0318, PAS_chr1-4_0674, PAS_chr1-4_0393, PAS_chr1-4_0405, PAS_chr1-4_0513, PAS_chr1-4_0627,
PAS_chr2-1_0016, PAS_chr2-1_0140, PAS_chr2-1_0209, PAS_chr2-1_0251, PAS_chr2-1_0270, PAS_chr2-1_0287, PAS_chr2-1_0311, PAS_chr2-1_0358, PAS_chr2-1_0433, PAS_chr2-1_0448, PAS_chr2-1_0498, PAS_chr2-1_0513, PAS_chr2-1_0552, PAS_chr2-1_0589, PAS_chr2-1_0604, PAS_chr2-1_0626, PAS_chr2-1_0657, PAS_chr2-1_0671, PAS_chr2-1_0672, PAS_chr2-1_0692, PAS_chr2-1_0736, PAS_chr2-1_0774, PAS_chr2-2_0407, PAS_chr2-2_0351, PAS_chr2-2_0346,
PAS_chr2-2_0344, PAS_chr2-2_0303, PAS_chr2-2_0299, PAS_chr2-2_0287, PAS_chr2-2_0220, PAS_chr2-2_0210, PAS_chr2-2_0157, PAS_chr2-2_0138, PAS_chr2-2_0113, PAS_chr2-2_0076, PAS_chr2-2_0053, PAS_chr2-2_0027, PAS_chr2-2_0015, PAS_chr3_0039, PAS_chr3_0118, PAS_chr3_1162, PAS_chr3_0264, PAS_chr3_0277, PAS_chr3_0308, PAS_chr3_0339, PAS_chr3_0369, PAS_chr3_0384, PAS_chr3_0397, PAS_chr3_0407, PAS_chr3_0438,
PAS_chr3_0476, PAS_chr3_0529, PAS_chr3_0579, PAS_chr3_0587, PAS_chr3_0614, PAS_chr3_0648, PAS_chr3_0709, PAS_chr3_0742, PAS_chr3_0779, PAS_chr3_0859, PAS_chr3_0861, PAS_chr3_0905, PAS_chr3_1014, PAS_chr3_1115, PAS_c131_0001, PAS_chr4_0136, PAS_chr4_0270, PAS_chr4_0330, PAS_chr4_0421, PAS_chr4_0483, PAS_chr4_0521, PAS_chr4_0555, PAS_chr4_0579, PAS_chr4_0606, PAS_chr4_0741,
PAS_chr4_0746, PAS_chr4_0770, PAS_chr4_0775, PAS_chr4_0844, PAS_chr4_0849, PAS_chr4_0875, PAS_chr4_0903, PAS_FragD_0027

RNA-seq analysis - TF Over-expression vs WT (indirect evidence; Pincus 2014, PMID 25275008). Strain DPY003. Condition: Grown in complete medium [yeast extract, peptone, and 2% (wt/vol) dextrose; YPD] at 30 °C treated with 50 nM estradiol for 2 h. Transcription factor gene overexpressed. Genes positively regulated (169):
PAS_chr1-3_0041, PAS_chr1-3_0063, PAS_chr1-3_0125, PAS_chr1-3_0134, PAS_chr1-3_0174, PAS_chr1-3_0208, PAS_chr1-3_0233, PAS_chr1-3_0248, PAS_chr1-1_0010, PAS_chr1-1_0011, PAS_chr1-1_0056, PAS_chr1-1_0200, PAS_chr1-1_0237, PAS_chr1-1_0261, PAS_chr1-1_0286, PAS_chr1-1_0298, PAS_chr1-1_0301, PAS_chr1-1_0338, PAS_chr1-1_0381, PAS_chr1-4_0083, PAS_chr1-4_0099, PAS_chr1-4_0116, PAS_chr1-4_0139, PAS_chr1-4_0141, PAS_chr1-4_0264,
PAS_chr1-4_0697, PAS_chr1-4_0698, PAS_chr1-4_0317, PAS_chr1-4_0674, PAS_chr1-4_0393, PAS_chr1-4_0405, PAS_chr1-4_0428, PAS_chr1-4_0513, PAS_chr1-4_0523, PAS_chr1-4_0627, PAS_c121_0008, PAS_chr2-1_0016, PAS_chr2-1_0060, PAS_chr2-1_0140, PAS_chr2-1_0207, PAS_chr2-1_0209, PAS_chr2-1_0212, PAS_chr2-1_0251, PAS_chr2-1_0256, PAS_chr2-1_0270, PAS_chr2-1_0287, PAS_chr2-1_0311, PAS_chr2-1_0358, PAS_chr2-1_0433, PAS_chr2-1_0448,
PAS_chr2-1_0849, PAS_chr2-1_0498, PAS_chr2-1_0504, PAS_chr2-1_0513, PAS_chr2-1_0532, PAS_chr2-1_0543, PAS_chr2-1_0549, PAS_chr2-1_0552, PAS_chr2-1_0589, PAS_chr2-1_0604, PAS_chr2-1_0611, PAS_chr2-1_0626, PAS_chr2-1_0657, PAS_chr2-1_0671, PAS_chr2-1_0672, PAS_chr2-1_0692, PAS_chr2-1_0727, PAS_chr2-1_0736, PAS_chr2-1_0774, PAS_chr2-1_0889, PAS_chr2-2_0407, PAS_chr2-2_0351, PAS_chr2-2_0346, PAS_chr2-2_0344, PAS_chr2-2_0314,
PAS_chr2-2_0306, PAS_chr2-2_0303, PAS_chr2-2_0287, PAS_chr2-2_0249, PAS_chr2-2_0220, PAS_chr2-2_0210, PAS_chr2-2_0166, PAS_chr2-2_0144, PAS_chr2-2_0143, PAS_chr2-2_0138, PAS_chr2-2_0113, PAS_chr2-2_0101, PAS_chr2-2_0076, PAS_chr2-2_0053, PAS_chr2-2_0032, PAS_chr2-2_0027, PAS_chr2-2_0015, PAS_chr3_0072, PAS_chr3_0118, PAS_chr3_0120, PAS_chr3_0132, PAS_chr3_1162, PAS_chr3_1163, PAS_chr3_0256, PAS_chr3_0264,
PAS_chr3_0272, PAS_chr3_0277, PAS_chr3_0308, PAS_chr3_0339, PAS_chr3_0368, PAS_chr3_0369, PAS_chr3_0384, PAS_chr3_0397, PAS_chr3_0407, PAS_chr3_0438, PAS_chr3_0475, PAS_chr3_0476, PAS_chr3_0521, PAS_chr3_0579, PAS_chr3_0587, PAS_chr3_0614, PAS_chr3_0648, PAS_chr3_0709, PAS_chr3_0742, PAS_chr3_0777, PAS_chr3_0779, PAS_chr3_0841, PAS_chr3_0842, PAS_chr3_1229, PAS_chr3_0859,
PAS_chr3_0861, PAS_chr3_0896, PAS_chr3_0905, PAS_chr3_1014, PAS_chr3_1018, PAS_chr3_1115, PAS_c131_0001, PAS_c131_0002, PAS_chr4_0019, PAS_chr4_0136, PAS_chr4_0191, PAS_chr4_0240, PAS_chr4_0251, PAS_chr4_0270, PAS_chr4_0319, PAS_chr4_0330, PAS_chr4_0376, PAS_chr4_0421, PAS_chr4_0443, PAS_chr4_0460, PAS_chr4_0483, PAS_chr4_0487, PAS_chr4_0521, PAS_chr4_0542, PAS_chr4_0544,
PAS_chr4_0555, PAS_chr4_0578, PAS_chr4_0579, PAS_chr4_0606, PAS_chr4_0618, PAS_chr4_0622, PAS_chr4_0712, PAS_chr4_0741, PAS_chr4_0746, PAS_chr4_0770, PAS_chr4_0775, PAS_chr4_0790, PAS_chr4_0818, PAS_chr4_0844, PAS_chr4_0849, PAS_chr4_0859, PAS_chr4_0875, PAS_chr4_0903, PAS_FragD_0027

RNA-seq analysis - TF Over-expression vs WT (indirect evidence; Pincus 2014, PMID 25275008). Strain DPY003. Condition: Grown in complete medium [yeast extract, peptone, and 2% (wt/vol) dextrose; YPD] at 30 °C treated with 10 nM estradiol for 2 h. Transcription factor gene overexpressed. Genes positively regulated (39):
PAS_chr1-3_0063, PAS_chr1-3_0125, PAS_chr1-3_0174, PAS_chr1-1_0011, PAS_chr1-1_0237, PAS_chr1-1_0261, PAS_chr1-1_0301, PAS_chr1-1_0381, PAS_chr1-4_0099, PAS_chr1-4_0697, PAS_chr1-4_0414, PAS_chr2-1_0016, PAS_chr2-1_0140, PAS_chr2-1_0251, PAS_chr2-1_0270, PAS_chr2-1_0287, PAS_chr2-1_0311, PAS_chr2-1_0388, PAS_chr2-1_0513, PAS_chr2-1_0672, PAS_chr2-2_0407, PAS_chr2-2_0351, PAS_chr2-2_0344, PAS_chr2-2_0220, PAS_chr2-2_0138,
PAS_chr2-2_0113, PAS_chr2-2_0076, PAS_chr2-2_0027, PAS_chr2-2_0015, PAS_chr3_1162, PAS_chr3_0384, PAS_chr3_0438, PAS_chr3_0709, PAS_chr3_0841, PAS_chr3_0861, PAS_chr3_1014, PAS_chr3_1115, PAS_c131_0001, PAS_chr4_0746

RNA-seq analysis - TF Over-expression vs WT (indirect evidence; Pincus 2014, PMID 25275008). Strain DPY003. Condition: Grown in complete medium [yeast extract, peptone, and 2% (wt/vol) dextrose; YPD] at 30 °C treated with 100 nM estradiol for 2 h. Transcription factor gene overexpressed. Genes negatively regulated (68):
PAS_chr1-3_0132, PAS_chr1-3_0215, PAS_chr1-3_0269, PAS_chr1-1_0014, PAS_chr1-1_0103, PAS_chr1-1_0117, PAS_chr1-1_0212, PAS_chr1-1_0217, PAS_chr1-1_0236, PAS_chr1-1_0262, PAS_chr1-1_0315, PAS_chr1-1_0322, PAS_chr1-1_0393, PAS_chr1-1_0419, PAS_chr1-4_0167, PAS_chr1-4_0659, PAS_chr1-4_0178, PAS_chr1-4_0188, PAS_chr1-4_0663, PAS_chr1-4_0235, PAS_chr1-4_0286, PAS_chr1-4_0374, PAS_chr1-4_0473, PAS_c121_0015, PAS_FragB_0067,
PAS_chr2-1_0052, PAS_chr2-1_0056, PAS_chr2-1_0075, PAS_chr2-1_0102, PAS_chr2-1_0103, PAS_chr2-1_0117, PAS_chr2-1_0173, PAS_chr2-1_0235, PAS_chr2-1_0361, PAS_chr2-1_0838, PAS_chr2-1_0850, PAS_chr2-1_0787, PAS_chr2-2_0408, PAS_chr2-2_0230, PAS_chr2-2_0179, PAS_chr2-2_0162, PAS_chr2-2_0148, PAS_chr2-2_0065, PAS_chr3_0177, PAS_chr3_0216, PAS_chr3_0306, PAS_chr3_0418, PAS_chr3_1189, PAS_chr3_0428, PAS_chr3_0511,
PAS_chr3_0516, PAS_chr3_0623, PAS_chr3_0653, PAS_chr3_0721, PAS_chr3_0726, PAS_chr3_0904, PAS_chr3_0982, PAS_chr3_0997, PAS_chr4_0018, PAS_chr4_0063, PAS_chr4_0112, PAS_chr4_0147, PAS_chr4_0298, PAS_chr4_0435, PAS_chr4_0659, PAS_chr4_0786, PAS_chr4_0788, PAS_chr4_0830

RNA-seq analysis - TF Over-expression vs WT (indirect evidence; Pincus 2014, PMID 25275008). Strain DPY003. Condition: Grown in complete medium [yeast extract, peptone, and 2% (wt/vol) dextrose; YPD] at 30 °C treated with 50 nM estradiol for 2 h. Transcription factor gene overexpressed. Genes negatively regulated (53):
PAS_chr1-3_0132, PAS_chr1-3_0215, PAS_chr1-1_0103, PAS_chr1-1_0117, PAS_chr1-1_0475, PAS_chr1-1_0147, PAS_chr1-1_0212, PAS_chr1-1_0315, PAS_chr1-1_0322, PAS_chr1-1_0393, PAS_chr1-4_0077, PAS_chr1-4_0167, PAS_chr1-4_0659, PAS_chr1-4_0178, PAS_chr1-4_0188, PAS_chr1-4_0663, PAS_chr1-4_0415, PAS_chr1-4_0473, PAS_FragB_0067, PAS_chr2-1_0052, PAS_chr2-1_0056, PAS_chr2-1_0075, PAS_chr2-1_0103, PAS_chr2-1_0117, PAS_chr2-1_0173,
PAS_chr2-1_0235, PAS_chr2-1_0787, PAS_chr2-2_0408, PAS_chr2-2_0179, PAS_chr2-2_0148, PAS_chr3_0092, PAS_chr3_0177, PAS_chr3_0216, PAS_chr3_0306, PAS_chr3_0360, PAS_chr3_1189, PAS_chr3_0428, PAS_chr3_0511, PAS_chr3_0516, PAS_chr3_0623, PAS_chr3_0759, PAS_chr3_0982, PAS_chr3_0997, PAS_chr3_1117, PAS_chr4_0018, PAS_chr4_0063, PAS_chr4_0147, PAS_chr4_0271, PAS_chr4_0298, PAS_chr4_0407,
PAS_chr4_0786, PAS_chr4_0830, PAS_chr4_0838
